Type: synthetic organic, approved drug

Targets:
β1-adrenoceptor [ADRB1] (agonist, partial agonist; pKi 3.7-4.5; human; PMID 14730417, 20590599, 24250787, 40887869)
β1-adrenoceptor [ADRB1] (agonist, partial agonist; pEC50 5.8-6.6; human; PMID 20590599, 15716385, 40887869)
β2-adrenoceptor [ADRB2] (agonist, partial agonist; pEC50 6.6-8.3; human; PMID 12920204, 20590599, 40887869)
β2-adrenoceptor [ADRB2] (agonist, partial agonist, selective; pKi 4.8-5.6; human; PMID 15655528, 14730417, 20590599, 40887869)
β3-adrenoceptor [ADRB3] (agonist, partial agonist; pEC50 5.5-5.9; human; PMID 20590599, 16129733)
β3-adrenoceptor [ADRB3] (agonist, partial agonist; pKi 3.7-4.1; human; PMID 15655528, 14730417, 21152092, 20590599)

Ligand: terbutaline